MNXR123456: cis,cis-delta13,31-3-oxo-C50:2-[acyl-carrier protein] synthase

Reaction: a cis,cis-delta11,29-C48:2-[acp] + H(+) + a malonyl-[acp] = a cis,cis-delta13,31-3-oxo-C50:2-[acp] + CO2 + a soluble [acyl-carrier protein]
Mass and charge balanced.
EC numbers: 2.3.1.294 (meromycolic acid 3-oxoacyl-(acyl carrier protein) synthase II)

The same reaction in each source database:
- MetaCyc RXN1G-1015 (cis,cis-delta13,31-3-oxo-C50:2-[acyl-carrier protein] synthase): a cis,cis-delta11,29-C48:2-[acp] + a malonyl-[acp] + H+ => a cis,cis-delta13,31-3-oxo-C50:2-[acp] + a soluble [acyl-carrier protein] + CO2
